galactosyl-glucosyl-(heptosyl)3-Kdo2-lipid A-bisphosphate (cpd26542) in ModelSEED biochemistry

formula C143H250N2O73P4, charge -10, mass 3298.0; SMILES CCCCCCCCCCCCCC(=O)O[C@H](CCCCCCCCCCC)CC(=O)O[C@@H]1[C@@H](NC(=O)C[C@@H](CCCCCCCCCCC)OC(=O)CCCCCCCCCCC)[C@H](OC[C@H]2O[C@H](OP(=O)([O-])[O-])[C@H](NC(=O)C[C@H](O)CCCCCCCCCCC)[C@@H](OC(=O)C[C@H](O)CCCCCCCCCCC)[C@@H]2O)O[C@H](CO[C@]2(C(=O)[O-])C[C@@H](O[C@]3(C(=O)[O-])C[C@@H](O)[C@@H](O)[C@@H]([C@H](O)CO)O3)[C@@H](O[C@H]3O[C@H]([C@@H](O)CO)[C@@H](OP(=O)([O-])[O-])[C@H](O[C@@H]4O[C@H]([C@H](O)CO[C@H]5O[C@H]([C@@H](O)CO)[C@@H](O)[C@H](O)[C@@H]5O)[C@@H](OP(=O)([O-])[O-])[C@H](O[C@H]5O[C@H](CO[C@H]6O[C@H](CO)[C@H](O)[C@H](O)[C@H]6O)[C@@H](O)[C@H](O)[C@H]5O)[C@@H]4O)[C@@H]3O)[C@@H]([C@H](O)CO)O2)[C@H]1OP(=O)([O-])[O-]; InChIKey ANYWVBWOMFKRSV-VDSNUFHESA-D

Synonyms: galactosyl-(1->6)-glucosyl-(1->3)-(heptosyl)3-Kdo2-lipid A-bisphosphate (E. coli)

MetaCyc CPD0-936

Formed in:
- UDP-galactose + glucosyl-(heptosyl)3-Kdo2-lipid A-bisphosphate <=> UDP + H+ + galactosyl-glucosyl-(heptosyl)3-Kdo2-lipid A-bisphosphate (rxn26112, EC 2.4.1.44)
- glucosyl-(heptosyl)3-Kdo2-lipid A-bisphosphate + UDP-D-galactopyranose <=> UDP + H+ + galactosyl-glucosyl-(heptosyl)3-Kdo2-lipid A-bisphosphate (rxn41869, EC 2.4.1.44)
Consumed in:
- galactosyl-glucosyl-(heptosyl)3-Kdo2-lipid A-bisphosphate + UDP-GLUCOSE <=> UDP + H+ + galactosyl-(glucosyl)2-(heptosyl)3-Kdo2-lipid A-bisphosphate (rxn26113, EC 2.4.1.44)
- UDP-glucose + galactosyl-glucosyl-(heptosyl)3-Kdo2-lipid A-bisphosphate <=> UDP + H+ + galactosyl-(glucosyl)2-(heptosyl)3-Kdo2-lipid A-bisphosphate (rxn37437, EC 2.4.1.44, 2.4.1.73)
- galactosyl-glucosyl-(heptosyl)3-Kdo2-lipid A-bisphosphate + UDP-D-galactopyranose <=> UDP + H+ + galactosyl-(1->3)-[galactosyl-(1->6)]-glucosyl-(1->3)-(heptosyl)3-Kdo2-lipid A-bisphosphate (rxn57040)